Pathway: L-ascorbate biosynthesis via UDP-alpha-D-glucuronate pathway
Organism: Gallus gallus (Chicken)

Class: Cofactor biosynthesis

Sub-pathway: L-ascorbate from UDP-alpha-D-glucuronate
Step 3 of 4: Regucalcin, gene RGN, UniProt Q9I923, EC 3.1.1.17
  D-glucono-1,5-lactone + H2O = D-gluconate + H(+) [RHEA:10440]
  Cofactors: Zn(2+), Mn(2+), Ca(2+), Mg(2+)
  Location: Cytoplasm
  Function: Gluconolactonase with low activity towards other sugar lactones, including gulonolactone and galactonolactone. Catalyzes a key step in ascorbic acid (vitamin C) biosynthesis. Can also hydrolyze diisopropyl phosphorofluoridate and phenylacetate (in vitro). Calcium-binding protein. Modulates Ca(2+) signaling, and Ca(2+)-dependent cellular processes and enzyme activities (By similarity).
